Pathway: lipopolysaccharide biosynthesis
Organism: Shewanella loihica (strain ATCC BAA-1088 / PV-4)

Class: Bacterial outer membrane biogenesis

Member: 2-dehydro-3-deoxyphosphooctonate aldolase, gene kdsA (Shew_2904), UniProt A3QH22, EC 2.5.1.55
  D-arabinose 5-phosphate + phosphoenolpyruvate + H2O = 3-deoxy-alpha-D-manno-2-octulosonate-8-phosphate + phosphate [RHEA:14053]
  Location: Cytoplasm
  Evidence for the pathway: by sequence model
Member: 8-amino-3,8-dideoxy-manno-octulosonate cytidylyltransferase, gene kdsB (Shew_1856), UniProt A3QE24, EC 2.7.7.90
  8-amino-3,8-dideoxy-alpha-D-manno-octulosonate + CTP = CMP-8-amino-3,8-dideoxy-alpha-D-manno-oct-2-ulosonate + diphosphate [RHEA:49284]
  Location: Cytoplasm
  Evidence for the pathway: by sequence model
